MTCO2P12 (Homo sapiens): relations recorded in Comparative Toxicogenomics Database

MTCO2P12 is affected by aristolochic acid A [PMID 33212167]; methylparaben [PMID 31745603].